Source: MetaCyc pathway diagram

Processes:
1. 3α,7α,12β-trihydroxy-5β-cholan-24-oate + NADP+ <=> H+ + NADPH + 3α,7α-dihydroxy-12-oxo-5β-cholan-24-oate
   catalysed by: 12β-HSDH
2. H+ + 3α,7α-dihydroxy-12-oxo-5β-cholan-24-oate + NADPH <=> cholate + NADP+
   catalysed by: 12α-HSDH (inhibited by Cu2+, Hg2+, Ag+, PLP, p-hydroxymercuribenzoate)
3. H2O + glycocholate => cholate + gly
   catalysed by: Cbh; CBAH; Bsh (inhibited by iodoacetate, Ca2+, N-ethylmaleimide, p-chloromercuribenzoate, Hg2+, Cu2+)
4. NAD+ + cholate <=> H+ + NADH + 3α,12α-dihydroxy-7-oxo-5β-cholan-24-oate
   catalysed by: HdhA (inhibited by Cu2+, Hg2+, ferric chloride, cobalt chloride, diethylpyrocarbonate, nickel sulphate, N-bromosuccinimide, Zn2+, ferrous chloride); 7α-HSDH (inhibited by p-hydroxymercuribenzoate, Hg2+)
5. NADPH + H+ + 3α,12α-dihydroxy-7-oxo-5β-cholan-24-oate <=> 7-epicholate + NADP+
   catalysed by: 7β-hydroxysteroid dehydrogenase
6. NAD+ + cholate <=> 3-dehydrocholate + NADH + H+
   catalysed by: RDH-E2; 3α hydroxysteroid dehydrogenase III; 3α-HSDH; NAD-dependent bile acid 3α-dehydrogenase
7. NADH + H+ + 3-dehydrocholate => NAD+ + isocholate
   catalysed by: 3β-HSDH

The pathway described above is: bile acids epimerization

Identifier: PWY-6518
